# UxuR2 - Alcaligenaceae

Organism: Alcaligenaceae
Source: RegPrecise 3
Regulator type: Transcription factor
Genomes: Bordetella bronchiseptica RB50 (8 genes); Bordetella petrii DSM 12804 (20 genes); Bordetella avium 197N (2 genes)
Most common sites: TTAGTGGCCTGACCACTGG, AAAGTGGCCTTACCACTTT, CTAGTGGTCAGGCCACTGA, AAAGTGGTAAGGCCACTTT, TCAGTGGCCTGACCACTAG, CCAGTGGCCTGACCACTGA

Regulated gene orthologs, most conserved first:
- uxuR2 (Predicted transcriptional regulator for glucuronate/galacturonate utilization, GntR family): 3 of 3 genomes (BB2654, Bpet2346, BAV1879)
- ilvG (COG0028: Thiamine pyrophosphate-requiring enzymes/acetolactate synthase large subunit): 3 of 3 genomes (BB2649, Bpet2341, BAV1880)
- dctP (TRAP-type C4-dicarboxylate transport system, periplasmic component): 2 of 3 genomes (BB2653, Bpet3947)
- dctM (TRAP C4-dicarboxylate transport system, small permease component): 2 of 3 genomes (BB2652, Bpet3946)
- dctQ (TRAP C4-dicarboxylate transport system, large permease component): 2 of 3 genomes (BB2651, Bpet3945)
- citE (Citrate lyase beta chain (EC 4.1.3.6)): 2 of 3 genomes (BB2650, Bpet2342)
- amaB (N-carbamoyl-L-amino acid amidohydrolase): 2 of 3 genomes (BB2648, Bpet2340)
- aldH (Aldehyde dehydrogenase (EC 1.2.1.3)): 2 of 3 genomes (BB2647, Bpet2339)
- dgkA (Diacylglycerol kinase (EC 2.7.1.107)): 1 of 3 genomes (Bpet3950)
- uxuR2-2 (Predicted transcriptional regulator for glucuronate/galacturonate utilization, GntR family): 1 of 3 genomes (Bpet3949)
- gutB/tdh (L-idonate 5-dehydrogenase): 1 of 3 genomes (Bpet3948)
- fabG (oxidoreductase): 1 of 3 genomes (Bpet3944)
- mhpD (2-hydroxyhepta-2,4-diene-1, 7-dioateisomerase / 5-carboxymethyl-2-oxo-hex-3-ene-1, 7-dioatedecarboxylase): 1 of 3 genomes (Bpet3943)
- uxaA (Altronate/galactarate dehydratase): 1 of 3 genomes (Bpet3942)
- COG4948 (Mandelate racemase/muconate lactonizing enzyme): 1 of 3 genomes (Bpet3941)
- uxuA (Altronate dehydrogenase): 1 of 3 genomes (Bpet3940)

Biological process: Glucuronate utilization; Galacturonate utilization
Regulator family: GntR/Others
